A KEGG ortholog group

## Functional classification
KEGG Orthology (KO) > Brite Hierarchies > Protein families: signaling and cellular processes > Cilium and associated proteins
Cilium and associated proteins > Motile cilia and associated proteins > Sperm associated proteins

Name of this ortholog: ciliary microtubule inner protein 2A
KEGG ortholog K28110
Symbol: CIMIP2A, FAM166A

## Genes in model organisms
Homo sapiens (human): CIMIP2A
Mus musculus (house mouse): Cimip2a
Rattus norvegicus (rat): Cimip2a

## References
Leung MR et al. Structural specializations of the sperm tail. Cell 186:2880-2896.e17 (2023) PMID:37327785
